Methylglyoxal degradation in Pectobacterium atrosepticum (strain SCRI 1043 / ATCC BAA-672) (Erwinia carotovora subsp. atroseptica)

Class: Secondary metabolite metabolism

Sub-pathway: (R)-lactate from methylglyoxal
Step 2 of 2: Hydroxyacylglutathione hydrolase, gene gloB (ECA3342), UniProt Q6D1V5, EC 3.1.2.6
  an S-(2-hydroxyacyl)glutathione + H2O = a 2-hydroxy carboxylate + glutathione + H(+) [RHEA:21864]
  Cofactors: Zn(2+)
  Evidence for the pathway: by sequence model
